Ortholog: phosphoribosylglycinamide formyltransferase 2
KEGG ortholog K08289
Symbol: purT
EC: 6.3.1.21

Reactions catalysed
Formate + ATP + 5'-Phosphoribosylglycinamide <=> ADP + Orthophosphate + 5'-Phosphoribosyl-N-formylglycinamide (R06974)

Pathways
Purine metabolism (map00230)
Metabolic pathways (map01100)
Biosynthesis of secondary metabolites (map01110)

Modules
De novo purine biosynthesis, PRPP + glutamine => IMP (M00048)

Functional classification
Enzymes > 6. Ligases > 6.3  Forming carbon-nitrogen bonds > 6.3.1  Acid-D-ammonia (or amine) ligases (amide synthases) > 6.3.1.21  phosphoribosylglycinamide formyltransferase 2

Genes in model organisms
Escherichia coli K-12 MG1655: purT
Bacillus subtilis subsp. subtilis 168: purT
Mycobacterium tuberculosis H37Rv: purT
Pseudomonas aeruginosa PAO1: purT
Synechocystis sp. PCC 6803: purT

Cross-references
COG: COG0027

References
Marolewski A et al. Cloning and characterization of a new purine biosynthetic enzyme: a non-folate glycinamide ribonucleotide transformylase from E. coli. Biochemistry 33:2531-7 (1994) PMID:8117714
